MNXR157741: reaction in the MetaNetX namespace

Reaction: 5-l-glutamyl-peptide (MNXM1093048) + taurine (MNXM282) = 5-l-glutamyl-taurine (MNXM1093049) + TRNA charged with amino acids for peptide synthesis (MNXM729069)
Not balanced or not checked.
Compounds:
- 5-l-glutamyl-peptide (MNXM1093048; biggM:glu5pept)
- taurine (MNXM282; chebi:507393), C2H7NO3S, charge 0, SMILES [NH3+]CCS(=O)(=O)[O-]
- 5-l-glutamyl-taurine (MNXM1093049; biggM:glu5t)
- TRNA charged with amino acids for peptide synthesis (MNXM729069; biggM:peptide)

The same reaction in each source database:
- BiGG GGTP1: TRNA charged with amino acids for peptide synthesis + 5-l-glutamyl-taurine = Taurine C2H7NO3S + 5-l-glutamyl-peptide
